AANAT (Homo sapiens): relations recorded in HumanCyc
The pairs below are inferred automatically from reactions and complexes. Any citations are for those, not for the pair itself.

AANAT catalyses a step that follows the step catalysed by ABHD14B [PMID 10722724, 13084583, 31478652]; ACAA1 [PMID 6766863, 10722724, 11330072, 13084583]; ACAA2 [PMID 10722724, 13084583, 18371312]; ACLY [PMID 1371749, 2295639, 8661026, 10722724, 13084583, 22102020 and 6 more]; ACSS1 [PMID 10722724, 13084583]; ACSS2 [PMID 8661026, 10722724, 10843999, 12623130, 13084583]; ACSS3 [PMID 10722724, 13084583]; ALDH1B1 [PMID 10722724, 13084583]; ALDH3A1 [PMID 10722724, 13084583]; ALDH3B1 [PMID 10722724, 13084583]; ALDH3B2 [PMID 10722724, 13084583]; ALDH6A1 [PMID 1527093, 10722724, 13084583]; HADHB [PMID 10722724, 13084583]; HMGCL [PMID 8027038, 10722724, 13084583]; HMGCLL1 [PMID 8661026, 10722724, 13084583, 22847177, 22865860]; MLYCD [PMID 8661026, 10455107, 10722724, 13084583]; SCP2 [PMID 10706581, 10722724, 13084583]; SLC6A4 [PMID 7681602, 8661026, 10722724, 12719981, 17506858, 17726476].
AANAT catalyses a step that precedes the step catalysed by AACS [PMID 7061490, 8661026, 10722724, 10843999, 12623130, 13084583 and 2 more]; ABHD14B [PMID 10722724, 13084583, 31478652]; ACAA1 [PMID 6766863, 10722724, 11330072, 13084583]; ACAA2 [PMID 10722724, 13084583, 18371312]; ACLY [PMID 1371749, 2295639, 8661026, 10722724, 13084583, 22102020 and 6 more]; ACSBG1 [PMID 8661026, 10722724, 10954726, 12975357, 13084583, 16371355]; ACSBG2 [PMID 8661026, 10722724, 10954726, 12975357, 13084583, 16371355 and 2 more]; ACSF3 [PMID 10722724, 13084583, 21846720]; ACSL1 [PMID 1531127, 8661026, 10548543, 10722724, 13084583, 15292367 and 2 more]; ACSL3 [PMID 1531127, 8661026, 10548543, 10722724, 11889465, 12525535 and 6 more]; ACSL6 [PMID 8661026, 10548543, 10722724, 13084583, 15655248, 17379924 and 1 more]; ACSM1 [PMID 10434065, 10722724, 11470804, 13084583]; ACSM3 [PMID 10722724, 13084583]; ACSM4 [PMID 10722724, 13084583]; ACSM5 [PMID 10722724, 13084583]; ACSM6 [PMID 10722724, 13084583]; ACSS1 [PMID 10722724, 13084583]; ACSS2 [PMID 8661026, 10722724, 10843999, 12623130, 13084583]; ACSS3 [PMID 10722724, 13084583]; ALDH1B1 [PMID 10722724, 13084583]; ALDH3A1 [PMID 6884990, 8661026, 10722724, 12810727, 13084583]; ALDH3B1 [PMID 6884990, 8661026, 10722724, 12810727, 13084583]; ALDH3B2 [PMID 6884990, 8661026, 10722724, 12810727, 13084583]; ALDH6A1 [PMID 1527093, 10722724, 10947204, 13084583]; BCKDHA [PMID 2365818, 3718468, 9621512, 10722724, 13084583].
AANAT catalyses a step that precedes the step catalysed by BCKDHB [PMID 2365818, 3718468, 9621512, 10722724, 13084583]; CPT1A [PMID 44, 3955080, 7551818, 7977144, 8214594, 8491807 and 32 more]; CPT1B [PMID 44, 3955080, 7551818, 7977144, 8214594, 8491807 and 32 more]; CPT1C [PMID 44, 3955080, 7551818, 7977144, 8214594, 8491807 and 31 more]; CPT2 [PMID 44, 1528846, 3955080, 7551818, 7977144, 8214594 and 32 more]; DBT [PMID 2365818, 3718468, 9621512, 10722724, 13084583]; DLD [PMID 2365818, 3718468, 9621512, 10722724, 13084583]; HADHB [PMID 7639525, 10722724, 13084583]; SCP2 [PMID 10706581, 10722724, 13084583]; SLC27A2 [PMID 8661026, 10198260, 10479480, 10722724, 10749848, 11591435 and 8 more]; SLC27A4 [PMID 9, 2009, 8661026, 10518211, 10722724, 12856180 and 7 more]; SLC27A5 [PMID 8661026, 10479480, 10722724, 10749848, 11980911, 13084583 and 4 more].
AANAT controls consumption of 2-arylethylamine [PMID 10722724]; anilines [PMID 13084583].
AANAT controls production of N-acetyl-2-arylethylamine [PMID 10722724]; N-acetylarylamine [PMID 13084583].